Regulated entity: LGALS3BP
Type: protein
Organism: Homo sapiens
Identifier: Q08380
Protein name: Galectin-3-binding protein

Curated causal relations that act on it:
1. CREB5 (Cyclic AMP-responsive element-binding protein 5) represses the expression of LGALS3BP by transcriptional regulation (indirect).
  Evidence (PMID 21132541; Homo sapiens, final leaf): Our result verified CREB5 biological regulation module in the upstream of frontal cortex of HIVE-control patients (MAPKAPK3 activation; DGKG, LY96, TNFRSF11B inhibition) and downstream (ATP6V0E1, CFB, DGKG, MX1, TGFBR3 activation; LGALS3BP, RASGRP3, RDX, STAT1 inhibition),